Automatic matches of the figure's words to Homo sapiens gene names (unchecked): CSAD, CBS, GNMT, CTH, SUOX, TST, BHMT, SQOR

Caption: Cysteine synthesis and catabolism. Cys is produced by transsulfuration pathway from dietary Met and is catabolized either by decarboxylation pathway (end-product taurine), transamination pathway (end-product sulfate) or desulfhydration pathways (product hydrogen sulfide). Hydrogen sulfide is converted by enzymatic reactions located in mitochondria to sulfite, thiosulfate and sulfate. Abbreviations: CBS, cystathionine beta-synthase; CSAD, cysteine sulfinic acid decarboxylase; AST, aspartate aminotransferase; CDO, cysteine dioxygenase; CTH, gamma-cystathionase; GSH, glutathione; GSSH, glutathione persulfide; GNMT, glycine N-methyltransferase; BHMT, betaine:homocysteine methyltransferase; H2S, hydrogen sulfide; PDO, persulfide dioxygenase; SUOX, sulfite oxidase; SQOR, sulfide:quinonenoxidoreductase; TST, thiosulfate transferase; SO32−, sulfite; SO42−, sulfate; S2O32−, thiosulfate; SCN−, thiocyanate; SSC, S-sulfocysteine.
Paper: High Cysteine Diet Reduces Insulin Resistance in SHR-CRP Rats. Jakub KRIJT, et al. Physiol Res. 2021 Oct;70(5):687-700. PMC8820534, F1
Pathway figure: High Cysteine Diet Reduces Insulin Resistance in SHR-CRP Rats
